MNXR206412: reaction in the MetaNetX namespace

Reaction: diglyceride + phosphate = phosphatidate(2-) + H2O
Not balanced or not checked.
Compounds:
- diglyceride (MNXM1560580; vmhM:dag_hs), C47H68O5, charge 0, SMILES CCC=CCC=CCC=CCC=CCC=CCC=CCCC(=O)OCC(CO)OC(=O)CCC=CCC=CCC=CCC=CCC=CCC=CCC
- phosphate (MNXM9; chebi:43474), HO4P, charge -2, SMILES [H]OP(=O)([O-])[O-]
- phosphatidate(2-) (MNXM1564049; vmhM:pa_hs), C5H5O8P*2, charge -2, SMILES [*]C(=O)OCC(COP(=O)([O-])[O-])OC([*])=O
- H2O (WATER; mnx:WATER), H2O, charge 0, SMILES [H]O[H]

The same reaction in each source database:
- VMH PPAP: Water + phosphatidate(2-) => hydrogenphosphate + diglyceride
